Organism: Escherichia coli (strain SE11)

Member: tRNA-cytidine(32) 2-sulfurtransferase, gene ttcA (ECSE_1398), UniProt B6IA61, EC 2.8.1.-
  cytidine(32) in tRNA + S-sulfanyl-L-cysteinyl-[cysteine desulfurase] + AH2 + ATP => 2-thiocytidine(32) in tRNA + L-cysteinyl-[cysteine desulfurase] + A + AMP + diphosphate + H(+) [RHEA:57048]
  Cofactors: Mg(2+), [4Fe-4S] cluster
  Location: Cytoplasm
  Function: Catalyzes the ATP-dependent 2-thiolation of cytidine in position 32 of tRNA, to form 2-thiocytidine (s(2)C32). The sulfur atoms are provided by the cysteine/cysteine desulfurase (IscS) system.
  Evidence for the pathway: by sequence model
Member: Sulfur carrier protein TusA, gene tusA (ECSE_3738), UniProt B6I335
  Location: Cytoplasm
  Function: Sulfur carrier protein involved in sulfur trafficking in the cell. Part of a sulfur-relay system required for 2-thiolation during synthesis of 2-thiouridine of the modified wobble base 5-methylaminomethyl-2-thiouridine (mnm(5)s(2)U) in tRNA. Interacts with IscS and stimulates its cysteine desulfurase activity. Accepts an activated sulfur from IscS, which is then transferred to TusD, and thus determines the direction of sulfur flow from IscS to 2-thiouridine formation. Also appears to be involved in sulfur transfer for the biosynthesis of molybdopterin.
  Evidence for the pathway: by sequence model

Pathway: tRNA modification in Escherichia coli (strain SE11).
